One subsystem of iEC1368_DH5a, a genome-scale metabolic model of Escherichia coli DH5[alpha]: 19 reactions and 20 genes.
The model file names no subsystems; reactions are grouped by the subsystem or pathway that their identifiers have in BiGG, VMH, KEGG or MetaCyc, so a group may be only a fragment of its pathway.

1. Aspartate kinase, EC 2.7.2.4
   L-Aspartate + ATP ⇌ 4-Phospho-L-aspartate + ADP  (cytosol)
   Genes: ThrA [locus_2390] or MetL [locus_2888] or LysC [locus_1038]

2. Aspartate-semialdehyde dehydrogenase, EC 1.2.1.11
   L-Aspartate 4-semialdehyde + NADP+ + Phosphate ⇌ 4-Phospho-L-aspartate + H+ + NADPH  (cytosol)
   Genes: Asd [locus_2605]

3. L-allo-threonine dehydrogenase, EC 1.1.1.381
   L-Allo-threonine + NADP+ ⇌ L-2-Amino-3-oxobutanoate + H+ + NADPH  (cytosol)
   Genes: YdfG [locus_3504]

4. L-2-amino-3-oxobutanoate decarboxylation (spontaneous), EC 1.1.1.381
   L-2-Amino-3-oxobutanoate + H+ → Aminoacetone + CO2  (cytosol)
   Genes: none (spontaneous)

5. Aminopropanol dehydrogenase reversible, EC 2.3.1.37, 1.1.1.75
   Aminoacetone + H+ + NADH ⇌ 1-Aminopropan-2-ol + NAD+  (cytosol)
   Genes: GldA [locus_2894]

6. Homoserine dehydrogenase (NADPH), EC 1.1.1.3
   L-Homoserine + NADP+ ⇌ L-Aspartate 4-semialdehyde + H+ + NADPH  (cytosol)
   Genes: MetL [locus_2888] or ThrA [locus_2390]

7. Dihydrodipicolinate synthase
   L-Aspartate 4-semialdehyde + Pyruvate → 2,3-Dihydrodipicolinate + 2 H2O + H+  (cytosol)
   Genes: DapA [locus_1357]

8. Dihydrodipicolinate reductase (NADPH), EC 1.3.1.26
   2,3-Dihydrodipicolinate + H+ + NADPH → NADP+ + 2,3,4,5-Tetrahydrodipicolinate  (cytosol)
   Genes: DapB [locus_1611]

9. Tetrahydrodipicolinate succinylase, EC 2.3.1.117
   H2O + Succinyl-CoA + 2,3,4,5-Tetrahydrodipicolinate → CoA + N-Succinyl-2-L-amino-6-oxoheptanedioate  (cytosol)
   Genes: DapD [locus_1468]

10. Succinyldiaminopimelate transaminase, EC 2.6.1.17
   2-Oxoglutarate + N-Succinyl-LL-2,6-diaminoheptanedioate ⇌ L-Glutamate + N-Succinyl-2-L-amino-6-oxoheptanedioate  (cytosol)
   Genes: ArgD [locus_2683]

11. Homoserine kinase, EC 2.7.1.39
   ATP + L-Homoserine → ADP + H+ + O-Phospho-L-homoserine  (cytosol)
   Genes: ThrB [locus_2389]

12. Threonine synthase, EC 4.2.3.1
   H2O + O-Phospho-L-homoserine → Phosphate + L-Threonine  (cytosol)
   Genes: ThrC [locus_2388]

13. Threonine aldolase, EC 4.1.2.5, 4.1.2.48
   L-Threonine → Acetaldehyde + Glycine  (cytosol)
   Genes: GlyA [locus_1278] or LtaE [locus_164]

14. Phospho-L-threonine phosphatase (periplasmic), EC 3.1.3
   H2O + L-Threonine O-3-phosphate → Phosphate + L-Threonine  (periplasm)
   Genes: AphA [locus_1076]

15. Succinyl-diaminopimelate desuccinylase, EC 3.5.1.18
   H2O + N-Succinyl-LL-2,6-diaminoheptanedioate → LL-2,6-Diaminoheptanedioate + Succinate  (cytosol)
   Genes: DapE [locus_1364]

16. Diaminopimelate epimerase, EC 5.1.1.7
   LL-2,6-Diaminoheptanedioate ⇌ Meso-2,6-Diaminoheptanedioate  (cytosol)
   Genes: DapF [locus_3132]

17. Diaminopimelate decarboxylase, EC 4.1.1.20
   Meso-2,6-Diaminoheptanedioate + H+ → CO2 + L-Lysine  (cytosol)
   Genes: LysA [locus_531]

18. Lysine decarboxylase, EC 4.1.1.18
   H+ + L-Lysine → 1,5-Diaminopentane + CO2  (cytosol)
   Genes: LdcC [locus_1446] or CadA [locus_1162]

19. L-allo-Threonine Aldolase
   L-Allo-threonine → Acetaldehyde + Glycine  (cytosol)
   Genes: GlyA [locus_1278] or LtaE [locus_164]

Genes: GldA, Asd, ThrA, MetL, LysC, YdfG, DapB, DapA, LysA, DapF, ThrB, LdcC, CadA, AphA, DapE, ArgD, DapD, GlyA, LtaE, ThrC

Subsystem: Threonine and Lysine Metabolism